(3S)-3-Isopropenyl-6-oxoheptanoate <=> (3S)-3-Isopropenyl-6-oxoheptanoyl-CoA
KEGG reaction R06397

[Equation]
(3S)-3-Isopropenyl-6-oxoheptanoate <=> (3S)-3-Isopropenyl-6-oxoheptanoyl-CoA

[Compounds]
* (3S)-3-Isopropenyl-6-oxoheptanoate (C11419, C10H16O3)
* (3S)-3-Isopropenyl-6-oxoheptanoyl-CoA (C11421, C31H50N7O18P3S)

[Substrate-product pairs]
* (3S)-3-Isopropenyl-6-oxoheptanoate / (3S)-3-Isopropenyl-6-oxoheptanoyl-CoA (RC00014)

[Pathways]
* Limonene degradation (map00903)
* Microbial metabolism in diverse environments (map01120)

[Enzymes]
* (EC 6.2.1.-)

[Comment]
* unclear reaction
